Pathway figure: Points of action of flavonoids within p38 pathway
Paper: The interactions of flavonoids within neuronal signalling pathways. Jeremy P.E. Spencer. Genes Nutr. 2007 Dec;2(3):257-273. PMC2474943, Fig. 5
Text mining of the figure suggests these Homo sapiens genes: TAB1, ATF2, ELK1, MAX

Caption: Potential points of action of flavonoids within p38 pathway. p38 is activated by a variety of cellular stresses including osmotic shock, pro-inflammatory inflammatory cytokines, lipopolysacharides, UV light and growth factors. The activity of p38 is regulated by the MKK’s, MKK3 and MKK6, which in turn, are regulated by the upstream MAPKKK, MEK1/4 and ASK. Active p38 regulates the phosphorylation of the transcription factors ATF-2, Max and MEF2, which are implicated in cellular response to a variety of cellular stress, including genotoxic agents and inflammatory cytokines
